Organism: Homo sapiens
Source: CORUM
Cell line: HEK293T cells, RANKL-stimulated
Purification: anti tag coimmunoprecipitation; gst pull down
Reference: PMID 23478294

Subunits (5):
- EEIG1 (estrogen-induced osteoclastogenesis regulator 1): Early estrogen-induced gene 1 protein
- BTK (Bruton tyrosine kinase): Tyrosine-protein kinase BTK
- TNFRSF11A (TNF receptor superfamily member 11a): Tumor necrosis factor receptor superfamily member 11A
- PLCG2 (phospholipase C gamma 2): 1-phosphatidylinositol 4,5-bisphosphate phosphodiesterase gamma-2
- GAB2 (GRB2 associated binding protein 2): GRB2-associated-binding protein 2

Complex: BTK-EEIG1-GAB2-PLCG2-TNFRSF11A complex
The early estrogen-inducible gene EEIG1 is a component of the RANK signaling that is required for osteoclastogenesis. EEIG1 interacts with RANK and further associates with Gab2, PLCgamma2 and TEC or BTK kinases upon RANKL stimulation. This indicates, that EEIG1 positively regulates RANKL-induced osteoclast formation, due to its ability to facilitate RANKL-stimulated PLCgamma2 phosphorylation and NFATc1 induction. A peptide designed to block RANK-EEIG1 interaction inhibited RANKL-induced bone destruction by reducing osteoclast formation (PMID: 23478294). The presence of TEC or BTK kinase in the complex has been demonstrated in lipid rafts after RANKL stimulation.
Synonyms: EEIG1-Gab2-PLCgamma2-Btk-RANK complex
Functions: tumor necrosis factor receptor superfamily complex; tumor necrosis factor receptor activity; tumor necrosis factor-mediated signaling pathway; TNFSF11 binding; positive regulation of osteoclast differentiation; regulation of bone remodeling
